EC 3.2.1.4: cellulase (BRENDA) (part 20 of 49)
Reaction: endohydrolysis of (1->4)-beta-D-glucosidic linkages in cellulose, lichenin and cereal beta-D-glucans

kcat/KM:
- kcat/KM is 312.9 ml*mg/min, substrate carboxymethyl cellulose, recombinant enzyme, pH 5.0, 60°C; Volvariella volvacea [Li 2018c]
- kcat/KM-values of N-terminal and C-terminal deletion mutants; Pyrococcus horikoshii [Yang 2012]
- 0.01 mM-1 s-1 for 4-methylumbelliferyl cellobioside (mutant K272F, pH 5.0, 45°C); Trichoderma reesei [Bayram Akcapinar 2015]
- 0.01 mM-1 s-1 for 4-methylumbelliferyl cellobioside (mutant Q274V, pH 5.0, 45°C); Trichoderma reesei [Bayram Akcapinar 2015]
- 0.02 mM-1 s-1 for 4-methylumbelliferyl cellobioside (mutant Q126F, pH 5.0, 45°C); Trichoderma reesei [Bayram Akcapinar 2015]
- 0.06 mM-1 s-1 for 4-nitrophenyl beta-D-glucoside (pH 6.0, 95°C); Pyrococcus furiosus [Bauer 1999]
- 0.08 mM-1 s-1 for 4-methylumbelliferyl cellobioside (wild-type, pH 5.0, 45°C); Trichoderma reesei [Bayram Akcapinar 2015]
- 1.4 mM-1 s-1 for 4-methylumbelliferyl beta-D-lactoside (mutant T243C/A375C, pH 5.0, 22°C); Rasamsonia emersonii [Voutilainen 2010]
- 1.51 mM-1 s-1 for 4-nitrophenyl cellobioside (pH 6.0, 70°C); Pyrococcus horikoshii [Yang 2012]
- 1.6 mM-1 s-1 for 4-methylumbelliferyl beta-D-lactoside (wild-type, pH 5.0, 22°C); Rasamsonia emersonii [Voutilainen 2010]
- 1.8 mM-1 s-1 for 4-methylumbelliferyl beta-D-lactoside (deglycosylated wild-type, pH 5.0, 22°C); Rasamsonia emersonii [Voutilainen 2010]
- 1.9 mM-1 s-1 for 4-methylumbelliferyl beta-D-lactoside (mutant G4C/A72C, pH 5.0, 22°C); Rasamsonia emersonii [Voutilainen 2010]
- 1.9 mM-1 s-1 for 4-methylumbelliferyl beta-D-lactoside (mutant G4C/A72C/N54C/P191C/T243C/A375C, pH 5.0, 22°C); Rasamsonia emersonii [Voutilainen 2010]
- 2.3 mM-1 s-1 for carboxymethyl cellulose (pH 7.0, 37°C); uncultured bacterium [Zhou 2016]
- 2.7 mM-1 s-1 for Laminarin (pH 7.0, 37°C); uncultured bacterium [Zhou 2016]
- 2.8 mM-1 s-1 for 4-methylumbelliferyl beta-D-lactoside (mutant N54C/P191C, pH 5.0, 22°C); Rasamsonia emersonii [Voutilainen 2010]
- 220 mM-1 s-1 for 4-nitrophenyl cellotrioside (pH 6.0, 95°C); Pyrococcus furiosus [Bauer 1999]
- 229 mM-1 s-1 for N-[2-N-[(S-(4-deoxy-4-dimethylamino-phenylazophenylthioureido-beta-D-glucopyranosyl)-(1->4)-beta-D-glucopyranosyl-(1->4)-beta-D-glucopyranosyl-(1->4)-beta-D-glucopyranosyl-(1->4)-beta-D-glucopyranosyl-(1->4)-beta-D-glucopyranosyl)-2-thioacetyl]aminoethyl]-1-naphthylamine-5-sulfonate (pH 3, 80°C, chimeric fusion protein CelA-SSO1949-CelA, that consists of 70 amino acids CelA followed by 163 amino acids SSO1949 and 29 amino acids CelA); Thermotoga maritima, Saccharolobus solfataricus [Kufner 2013]
- 230 mM-1 s-1 for N-[2-N-[(S-(4-deoxy-4-dimethylamino-phenylazophenylthioureido-beta-D-glucopyranosyl)-(1->4)-beta-D-glucopyranosyl-(1->4)-beta-D-glucopyranosyl-(1->4)-beta-D-glucopyranosyl-(1->4)-beta-D-glucopyranosyl-(1->4)-beta-D-glucopyranosyl)-2-thioacetyl]aminoethyl]-1-naphthylamine-5-sulfonate (pH and temperature not specified in the publication, hybrid protein (CelA-SSO1949-CelA, consisting of 262 amino acids) based on beta-endoglucanase from Sulfolobus solfataricus P2 and beta-endoglucanase from Thermotoga maritima); Saccharolobus solfataricus [Kufner 2013]
- 246 mM-1 s-1 for Barley beta-glucan (pH 7.0, 37°C); uncultured bacterium [Zhou 2016]
- 337 mM-1 s-1 for 4-nitrophenyl D-cellobioside (pH 7.0, 37°C); uncultured bacterium [Zhou 2016]
- 3455 mM-1 s-1 for N-[2-N-[(S-(4-deoxy-4-dimethylamino-phenylazophenylthioureido-beta-D-glucopyranosyl)-(1->4)-beta-D-glucopyranosyl-(1->4)-beta-D-glucopyranosyl-(1->4)-beta-D-glucopyranosyl-(1->4)-beta-D-glucopyranosyl-(1->4)-beta-D-glucopyranosyl)-2-thioacetyl]aminoethyl]-1-naphthylamine-5-sulfonate (pH 3, 80°C, native enzyme); Thermotoga maritima [Kufner 2013]
- 49 mM-1 s-1 for 4-nitrophenyl cellotetraoside (pH 6.0, 95°C); Pyrococcus furiosus [Bauer 1999]
- 5.6 mM-1 s-1 for hydroxyethylcellulose (pH 7.0, 37°C); uncultured bacterium [Zhou 2016]
- 5.9 mM-1 s-1 for cellotriose (pH 7.0, 37°C); uncultured bacterium [Zhou 2016]
- 6.5 mM-1 s-1 for 4-nitrophenyl cellopentaoside (pH 6.0, 95°C); Pyrococcus furiosus [Bauer 1999]
- 68.7 mM-1 s-1 for cellopentaose (pH 7.0, 37°C); uncultured bacterium [Zhou 2016]
- 8.2 mM-1 s-1 for cellohexaose (pH 7.0, 37°C); uncultured bacterium [Zhou 2016]
- 8.7 mM-1 s-1 for 4-nitrophenyl cellobioside (pH 6.0, 95°C); Pyrococcus furiosus [Bauer 1999]
- 8.7 mM-1 s-1 for cellotetraose (pH 7.0, 37°C); uncultured bacterium [Zhou 2016]
- for beta-Glucan (Kcat/Km value for wild-type is 402 mg per s and ml, for mutant Y61G 313 mg per s and ml, pH 5.0, 85°C); Thermotoga maritima [Cheng 2012]
- for beta-Glucan (kcat/Km value 6.6 ml/s/mg, pH 5.0, 50°C); Talaromyces verruculosus [Merzlov 2015]
- for carboxymethylcellulose (kcat/Km value 1.01 ml/mg/s, pH 7.0, 45°C); Xanthomonas campestris pv. campestris [Rosseto 2016]
- for carboxymethylcellulose (kcat/Km value 204 ml/mg/s); Thermothelomyces thermophilus [Phadtare 2017]

Specific activity:
- 2.82 U/ml for the native extracellular enzyme, 6.78-8.54 U/ml for the recombinant extracellular enzyme expressed in Escherichia coli strain BL21(DE3); Bacillus subtilis [Yang 2010]
- assay methods; Trichoderma viride, Trichoderma reesei, Trichoderma koningii [Wood 1988b]
- discontinuous test based on the specific determination of the cellobiose produced during the cellulase reaction with an ancillary cellobiose dehydrogenase; Trichoderma viride, Thermothelomyces heterothallicus, Talaromyces funiculosus, Sporotrichum pulverulentum [Canevascini 1988]
- pH 5.0, specific activity of the enzyme recombinantly expressed in Sulfolobus solfataricus is about 200fold higher compared to the specific activity of the enzyme recombinantly expressed in Escherichia coli; Saccharolobus solfataricus [Girfoglio 2012]
- purified native enzyme, 1289.83 U/ml, pH 5.0, 50°C; Amphobotrys ricini [Silva 2018]
- recombinant crude enzyme, 5.772 U/ml; Fervidobacterium nodosum [Mohammad 2019]
- staining techniques for the detection; Trichoderma reesei [Coughlan 1988a]
- substrate carboxymethyl cellulose, recombinant wild-type enzyme shows 70.4 mU/ml activity, activities of enzyme mutants G263C/R307H, G145D/N207K, P228R, T67N/D142E/S218N/V242D/D330E, and T157I/G251D/V259D are 103.8, 88.6, 112.6, 89.1, and 102.9 mU/ml, respectively; Streptomyces sp. G12 [Cecchini 2018]
- 0.018 µmol/min/mg (TfCel9A wild-type, activity on 600 microM G5); Thermobifida fusca [Rudsander 2008]
- 0.023 µmol/min/mg (homogenate); Gecarcoidea natalis [Allardyce 2008]
- 0.03 µmol/min/mg (substrate carboxymethylcellulose, pH 5.0, 50°C); Paenibacillus sp. M33 [Kanchanadumkerng 2017]
- 0.037 µmol/min/mg (TfCel9A W256A mutant, activity on 600 microM G5); Thermobifida fusca [Rudsander 2008]
- 0.04 µmol/min/mg (substrate: carboxymethylcellulose, pH 5.0, 50°C); Thermothelomyces thermophilus [van den Brink 2013]
- 0.048 µmol/min/mg (partially purified enzyme, pH 4.5, 55°C); Aspergillus versicolor [Kvesitadze 1986]
- 0.049 µmol/min/mg (partially purified enzyme, pH 4.5, 55°C); Sporotrichum pulverulentum [Kvesitadze 1986]
- 0.05 µmol/min/mg (partially purified enzyme, pH 4.5, 55°C); Aspergillus wentii [Kvesitadze 1986]
- 0.05 µmol/min/mg (substrate: carboxymethylcellulose, pH 5.0, 50°C); Thermothelomyces heterothallicus [van den Brink 2013]
- 0.075 µmol/min/mg (substrate: carboxymethylcellulose, pH 5.0, 50°C); Aspergillus niger [van den Brink 2013]
- 0.1 µmol/min/mg (substrate: carboxymethylcellulose, pH 5.0, 70°C); Aspergillus niger [van den Brink 2013]
- 0.13 µmol/min/mg (substrate: carboxymethylcellulose, pH 5.0, 70°C); Thermothelomyces heterothallicus [van den Brink 2013]
- 0.14 µmol/min/mg (substrate barley beta-glucan, pH 5.0, 50°C); Paenibacillus sp. M33 [Kanchanadumkerng 2017]
- 0.14 µmol/min/mg (substrate: carboxymethylcellulose, pH 5.0, 70°C); Thermothelomyces heterothallicus [van den Brink 2013]
- 0.16 µmol/min/mg (substrate phosphoric acid swollen cellulose, pH 6.0, 60°C); Neurospora crassa [Kadowaki 2015]
- 0.166 µmol/min/mg (after DEAE anion exchange chromatography); Gecarcoidea natalis [Allardyce 2008]
- 0.175 µmol/min/mg (substrate: carboxymethylcellulose, pH 5.0, 50°C); Trichoderma reesei [van den Brink 2013]
- 0.19 µmol/min/mg (substrate lichenan, pH 5.0, 50°C); Paenibacillus sp. M33 [Kanchanadumkerng 2017]
- 0.19 µmol/min/mg (substrate: carboxymethylcellulose, pH 5.0, 70°C); Trichoderma reesei [van den Brink 2013]
- 0.21 µmol/min/mg (substrate carboxymethyl cellulose, pH 6.0, 60°C); Neurospora crassa [Kadowaki 2015]
- 0.21 µmol/min/mg (substrate: carboxymethylcellulose, pH 5.0, 70°C); Thermothelomyces thermophilus [van den Brink 2013]
- 0.23 µmol/min/mg (homogenate); Cherax destructor [Allardyce 2008]
- 0.25 µmol/min/mg (wild-type, pH 7.0, 60°C); Clostridium cellulovorans [Kim 2016b]
- 0.258 µmol/min/mg; Trichoderma viride [Liu 2006a]
- 0.29 µmol/min/mg (cells in flasks); Thermobifida fusca [Deng 2010]
- 0.33 µmol/min/mg (mutant S365P, pH 7.0, 60°C); Clostridium cellulovorans [Kim 2016b]
- 0.33 µmol/min/mg (wild-type, pH 7.0, 40°C); Clostridium cellulovorans [Kim 2016b]
- 0.367 µmol/min/mg (midgut); Teleogryllus emma [Kim 2008b]
- 0.39 µmol/min/mg (mutant S365P, pH 7.0, 40°C); Clostridium cellulovorans [Kim 2016b]
- 0.44 µmol/min/mg (mutant K94R, pH 7.0, 60°C); Clostridium cellulovorans [Kim 2016b]
- 0.45 µmol/min/mg (mutant K94R, pH 7.0, 40°C); Clostridium cellulovorans [Kim 2016b]
- 0.45 µmol/min/mg (substrate beta-D-glucan, mutant Y30F/Y173F, pH 4.0, 60°C); Thermochaetoides thermophila [Chen 2018a]
- 0.54 µmol/min/mg (substrate filter paper , pH 6.0, 60°C); Neurospora crassa [Kadowaki 2015]
- 0.56 µmol/min/mg (cells in bioreactor); Thermobifida fusca [Deng 2010]
- 0.669 µmol/min/mg (hindgut); Teleogryllus emma [Kim 2008b]
- 0.673 µmol/min/mg (foregut proventriculus); Teleogryllus emma [Kim 2008b]
- 0.68 µmol/min/mg (substrate carboxymethylcellulose, mutant Y30F/Y173F, pH 4.0, 60°C); Thermochaetoides thermophila [Chen 2018a]
- 0.7 µmol/min/mg (wild-type, pH 4.8, 50°C); Bacillus amyloliquefaciens [Vu 2012]
- 0.71 µmol/min/mg (foregut crop); Teleogryllus emma [Kim 2008b]
- 0.8 µmol/min/mg (substrate N-[2-N-[(S-(4-deoxy-4-dimethylamino-phenylazophenylthioureido-beta-D-glucopyranosyl)-(1->4)-beta-D-glucopyranosyl-(1->4)-beta-D-glucopyranosyl-(1->4)-beta-D-glucopyranosyl-(1->4)-beta-D-glucopyranosyl-(1->4)-beta-D-glucopyranosyl)-2-thioacetyl]aminoethyl]-1-naphthylamine-5-sulfonate, pH 3, 80°C, chimeric fusion protein CelA-SSO1949-CelA, that consists of 70 amino acids CelA followed by 163 amino acids SSO1949 and 29 amino acids CelA); Thermotoga maritima [Kufner 2013]
- 0.8 µmol/min/mg (substrate: N-[2-N-[(S-(4-deoxy-4-dimethylamino-phenylazophenylthioureido-beta-D-glucopyranosyl)-(1->4)-beta-D-glucopyranosyl-(1->4)-beta-D-glucopyranosyl-(1->4)-beta-D-glucopyranosyl-(1->4)-beta-D-glucopyranosyl-(1->4)-beta-D-glucopyranosyl)-2-thioacetyl]aminoethyl]-1-naphthylamine-5-sulfonate, pH 3, 80°C, chimeric fusion protein CelA-SSO1949-CelA, that consists of 70 amino acids CelA followed by 163 amino acids SSO1949 and 29 amino acids CelA); Saccharolobus solfataricus [Kufner 2013]
- 0.8 µmol/min/mg (substrate: N-[2-N-[(S-(4-deoxy-4-dimethylamino-phenylazophenylthioureido-beta-D-glucopyranosyl)-(1->4)-beta-D-glucopyranosyl-(1->4)-beta-D-glucopyranosyl-(1->4)-beta-D-glucopyranosyl-(1->4)-beta-D-glucopyranosyl-(1->4)-beta-D-glucopyranosyl)-2-thioacetyl]aminoethyl]-1-naphthylamine-5-sulfonate, pH and temperature not specified in the publication, hybrid protein (CelA-SSO1949-CelA, consisting of 262 amino acids) based on beta-endoglucanase from Sulfolobus solfataricus P2 and beta-endoglucanase from Thermotoga maritima); Saccharolobus solfataricus [Kufner 2013]
- 0.89 µmol/min/mg (substrate filter paper, pH 5.5, 60°C); Mycothermus thermophilus [Meleiro 2017]
- 1 µmol/min/mg (37°C, pH 5.0, release of D-glucose from carboxymethylcellulose, activity in crude-cell-free fungal extract collected from fungal cultures on Miscanthus cell walls after 4 weeks); Minimidochium sp. TMS-2011 [Shrestha 2015]
- 1 µmol/min/mg (pH 1.8, 80°C); Saccharolobus solfataricus [Huang 2005b]
- 1 µmol/min/mg (substrate beta-D-glucan, wild-type, pH 4.0, 60°C); Thermochaetoides thermophila [Chen 2018a]
- 1.02 µmol/min/mg (substrate beta-glucan, pH 6.0, 60°C); Neurospora crassa [Kadowaki 2015]
- 1.05 µmol/min/mg (CM cellulose); Cryptococcus sp. S-2 [Thongekkaew 2008]
- 1.05 µmol/min/mg (substrate lichenan, pH 6.0, 60°C); Neurospora crassa [Kadowaki 2015]
- 1.2 µmol/min/mg (substrate: N-[2-N-[(S-(4-deoxy-4-dimethylaminophenylazophenylthioureido-beta-D-glucopyranosyl)-(1->4)-beta-D-glucopyranosyl-(1->4)-beta-D-glucopyranosyl-(1->4)-beta-D-glucopyranosyl-(1->4)-beta-D-glucopyranosyl-(1->4)-beta-D-glucopyranosyl)-2-thioacetyl]aminoethyl]-1-naphthylamine-5-sulfonate, pH 1.8, 80°C); Saccharolobus solfataricus [Huang 2005a]
- 1.21 µmol/min/mg (substrate beta-D-glucan, mutant Y30F, pH 4.0, 60°C); Thermochaetoides thermophila [Chen 2018a]
- 1.21 µmol/min/mg (substrate carboxymethylcellulose, wild-type, pH 4.0, 60°C); Thermochaetoides thermophila [Chen 2018a]
- 1.254 µmol/min/mg (salivary gland); Teleogryllus emma [Kim 2008b]
- 1.3 µmol/min/mg (purified enzyme MtGH45, substrate phosphoric acid swollen cellulose, pH 6.5, 50°C); Thermothelomyces thermophilus [Berto 2019]
- 1.35 µmol/min/mg (substrate carboxymethylcellulose, mutant Y30F, pH 4.0, 60°C); Thermochaetoides thermophila [Chen 2018a]
- 1.52 µmol/min/mg (substrate carboxymethylcellulose, pH 4.0, 70°C); Thermochaetoides thermophila [Zhou 2017]
- 1.67 µmol/min/mg (substrate beta-D-glucan, mutant Y173F, pH 4.0, 60°C); Thermochaetoides thermophila [Chen 2018a]
- 1.87 µmol/min/mg (substrate carboxymethylcellulose, mutant Y173F, pH 4.0, 60°C); Thermochaetoides thermophila [Chen 2018a]
- 1.91 µmol/min/mg (Cel5A, carboxymethyl cellulose as substrate); Bacillus subtilis [Lin 2009]
- 10 µmol/min/mg (37°C, pH 5.0, release of D-glucose from carboxymethyl cellulose, activity in crude-cell-free fungal extract collected from fungal cultures on Miscanthus cell walls after 2 weeks); Aureobasidium sp. [Shrestha 2015]
- 10.9 µmol/min/mg (purified recombinant enzyme, pH 5.0, 60°C, substrate Avicel PH-101); uncultured bacterium [Zhao 2018]
- 101 µmol/min/mg (37°C, pH 5.0, release of D-glucose from carboxymethylcellulose, activity in crude-cell-free fungal extract collected from fungal cultures on Miscanthus cell walls after 1 week, Arthrinium sp. aff. phaeospermum, GenBank Accession: HQ630967); Arthrinium sp. [Shrestha 2015]
- 103 µmol/min/mg (37°C, pH 5.0, release of D-glucose from carboxymethylcellulose, activity in crude-cell-free fungal extract collected from fungal cultures on Miscanthus cell walls after 4 weeks); Sporothrix sp. [Shrestha 2015]
- 105.8 µmol/min/mg (presence of 0.5% Tween-20, pH 6.0, 65°C); Paenibacillus barcinonensis [Asha 2012]
- 108 µmol/min/mg (substrate hydroxyethyl cellulose, pH 5.5, 92°C); uncultured bacterium [Leis 2015]
- 109 µmol/min/mg (purified recombinant mutant K429A); Reticulitermes speratus [Ni 2010]
- 11 µmol/min/mg (37°C, pH 5.0, release of D-glucose from carboxymethylcellulose, activity in crude-cell-free fungal extract collected from fungal cultures on Miscanthus cell walls after 1 week); Aspergillus sp., Bipolaris sp. [Shrestha 2015]
- 11.02 µmol/min/mg (carboxymethyl cellulase, pH 4.8, 45°C, culture from cutter-milled rice straw as carbon source); Talaromyces pinophilus [Hideno 2011]
- 11.61 µmol/min/mg (after DEAE anion exchange chromatography); Cherax destructor [Allardyce 2008]
- 115 µmol/min/mg; Gymnascella citrina [Jabbar 2008]
- 115 µmol/min/mg (37°C, pH 5.0, release of D-glucose from carboxymethylcellulose, activity in crude-cell-free fungal extract collected from fungal cultures on Miscanthus cell walls after 4 weeks); Alternaria sp. [Shrestha 2015]
- 115 µmol/min/mg (substrate xyloglucan, pH 6.5, 50°C); Aspergillus terreus [Segato 2017]
- 116.8 µmol/min/mg; Aspergillus niger [Okada 1988, Okada 1985]
- 117 µmol/min/mg (37°C, pH 5.0, release of D-glucose from carboxymethylcellulose, activity in crude-cell-free fungal extract collected from fungal cultures on Miscanthus cell walls after 1 week, Exophiala sp. aff. salmonis, GenBank Accession: HQ630990); Exophiala sp. [Shrestha 2015]
- 119.9 µmol/min/mg (pH 5.0, 60°C); Trichoderma atroviride [Huang 2017]
- 12.3 µmol/min/mg (carboxymethyl cellulase supernatant, glucose as a substrate); Caecomyces sp. CR4 [Matsui 2008]
- 12.3 µmol/min/mg (substrate birchwood xylan, pH 4.5, 90°C); Rasamsonia emersonii [Wang 2014]
- 12.74 µmol/min/mg (after gel filtration chromatography); Gecarcoidea natalis [Allardyce 2008]
- 12.74 µmol/min/mg (last purification step); Gecarcoidea natalis [Allardyce 2008]
- 12.8 µmol/min/mg (purified enzyme MtGH45, substrate cotton, pH 6.5, 50°C); Thermothelomyces thermophilus [Berto 2019]
- 120 µmol/min/mg (pH 5.5, 80°C, substrate carboxymethyl cellulose); Thermosipho sp. LD-2008 [Dipasquale 2014]
- 123 µmol/min/mg (37°C, pH 5.0, release of D-glucose from carboxymethylcellulose, activity in crude-cell-free fungal extract collected from fungal cultures on Miscanthus cell walls after 4 weeks); Dothideomycetes sp. [Shrestha 2015]
- 123600 µmol/min/mg (pH 7.0, 65°C); Bacillus vallismortis [Gaur 2015]
- 125 µmol/min/mg (37°C, pH 5.0, release of D-glucose from carboxymethyl cellulose, activity in crude-cell-free fungal extract collected from fungal cultures on Miscanthus cell walls after 8 weeks); Aureobasidium sp. [Shrestha 2015]
- 127.2 µmol/min/mg (presence of 96% glycerol, pH 4.8, 4°C); Thermotoga maritima [Chong 2014a]
- 13 µmol/min/mg (37°C, pH 5.0, release of D-glucose from carboxymethyl cellulose, activity in crude-cell-free fungal extract collected from fungal cultures on Miscanthus cell walls after 2 weeks); Phanerodontia chrysosporium [Shrestha 2015]
- 13 µmol/min/mg (37°C, pH 5.0, release of D-glucose from carboxymethylcellulose, activity in crude-cell-free fungal extract collected from fungal cultures on Miscanthus cell walls after 4 weeks); Chloridium sp. [Shrestha 2015]
- 13.06 µmol/min/mg; Irpex lacteus [Kanda 1980]
- 13.9 µmol/min/mg (substrate barley beta-glucan, pH 3.5, 40°C); Cryptopygus antarcticus [Song 2017]
- 130 µmol/min/mg (37°C, pH 5.0, release of D-glucose from carboxymethylcellulose, activity in crude-cell-free fungal extract collected from fungal cultures on Miscanthus cell walls after 8 weeks, Phoma sp. aff. glomerata, GenBank Accession: HQ630999); Phoma sp. [Shrestha 2015]
- 134 µmol/min/mg (37°C, pH 5.0, release of D-glucose from carboxymethylcellulose, activity in crude-cell-free fungal extract collected from fungal cultures on Miscanthus cell walls after 2 weeks); Cephalosporium sp. [Shrestha 2015]
- 134.22 µmol/min/mg (purified recombinant enzyme, pH 5.0, 60°C, substrate lichenin); uncultured bacterium [Zhao 2018]
- 137 µmol/min/mg (purified recombinant mutant G91A); Reticulitermes speratus [Ni 2010]
- 138 µmol/min/mg (37°C, pH 5.0, release of D-glucose from carboxymethylcellulose, activity in crude-cell-free fungal extract collected from fungal cultures on Miscanthus cell walls after 1 week); Dothideomycetes sp. [Shrestha 2015]
- 139.6 µmol/min/mg (pH 4.8, 4°C); Thermotoga maritima [Chong 2014a]
- 14 µmol/min/mg (37°C, pH 5.0, release of D-glucose from carboxymethyl cellulose, activity in crude-cell-free fungal extract collected from fungal cultures on Miscanthus cell walls after 1 week); Postia placenta [Shrestha 2015]
- 14 µmol/min/mg (37°C, pH 5.0, release of D-glucose from carboxymethylcellulose, activity in crude-cell-free fungal extract collected from fungal cultures on Miscanthus cell walls after 1 week); Microdochium sp. [Shrestha 2015]
- 14.4 µmol/min/mg (pH 4.0, 60°C); Bacillus subtilis [Rawat 2012]
- 1443 µmol/min/mg (substrate beta-glucan, pH 5.0, 50°C); Phanerodontia chrysosporium [Huy 2016a]
- 1444 µmol/min/mg (substrate barley beta-glucan, pH 5.0, 50°C); Phanerodontia chrysosporium [Huy 2016a]
- 1444 µmol/min/mg (substrate beta-glucan, pH 5.0, 50°C); Phanerodontia chrysosporium [Huy 2016b]
- 15 µmol/min/mg (37°C, pH 5.0, release of D-glucose from carboxymethyl cellulose, activity in crude-cell-free fungal extract collected from fungal cultures on Miscanthus cell walls after 8 weeks, Phoma sp. aff. glomerata, GenBank Accession: HQ630999); Cladosporium sp. [Shrestha 2015]
- 150 µmol/min/mg (activity with carboxymethylcellulose); Psacothea hilaris [Sugimura 2003]
- 152 µmol/min/mg; Rhizobium leguminosarum bv. trifolii [Robledo 2008]
- 154 µmol/min/mg (purified recombinant mutant Y97W); Reticulitermes speratus [Ni 2010]
- 156 µmol/min/mg (37°C, pH 5.0, release of D-glucose from carboxymethylcellulose, activity in crude-cell-free fungal extract collected from fungal cultures on Miscanthus cell walls after 4 weeks); Cephalosporium sp. [Shrestha 2015]
- 159 µmol/min/mg (37°C, pH 5.0, release of D-glucose from carboxymethylcellulose, activity in crude-cell-free fungal extract collected from fungal cultures on Miscanthus cell walls after 1 week); Cephalosporium sp. [Shrestha 2015]
- 159 µmol/min/mg (37°C, pH 5.0, release of D-glucose from carboxymethylcellulose, activity in crude-cell-free fungal extract collected from fungal cultures on Miscanthus cell walls after 4 weeks); Trichoderma sp. [Shrestha 2015]
- 159 µmol/min/mg (37°C, pH 5.0, release of D-glucose from carboxymethylcellulose, activity in crude-cell-free fungal extract collected from fungal cultures on Miscanthus cell walls after 4 weeks, Exophiala sp. aff. salmonis, GenBank Accession: HQ630990); Exophiala sp. [Shrestha 2015]
- 16 µmol/min/mg (37°C, pH 5.0, release of D-glucose from carboxymethylcellulose, activity in crude-cell-free fungal extract collected from fungal cultures on Miscanthus cell walls after 4 weeks); Trichoderma sp. [Shrestha 2015]
- 16.5 µmol/min/mg (catalytic domain of endoglucanase G); Fibrobacter succinogenes [Iyo 1996]
- 16.76 µmol/min/mg (carboxymethyl cellulase, pH 4.8, 45°C, culture from Solka Floc as carbon source); Talaromyces pinophilus [Hideno 2011]
- 16.88 µmol/min/mg (pH 6.0, 65°C); Paenibacillus barcinonensis [Asha 2012]
- 162 µmol/min/mg (37°C, pH 5.0, release of D-glucose from carboxymethylcellulose, activity in crude-cell-free fungal extract collected from fungal cultures on Miscanthus cell walls after 2 weeks, Arthrinium sp. aff. phaeospermum, GenBank Accession: HQ630967); Arthrinium sp. [Shrestha 2015]
- 17 µmol/min/mg (37°C, pH 5.0, release of D-glucose from carboxymethylcellulose, activity in crude-cell-free fungal extract collected from fungal cultures on Miscanthus cell walls after 2 weeks); Penicillium sp., Trichoderma reesei [Shrestha 2015]
- 17.3 µmol/min/mg (avicelase activity, pH 5.5, 50°C); Humicola insolens [Hayashida 1980]

References:
[Coughlan 1988a] Coughlan, M.P. Staining techniques for the detection of the individual components of cellulolytic enzyme systems (1988), Methods Enzymol., 160, 135-144.
[Okada 1988] Okada, G. Cellulase of Aspergillus niger (1988), Methods Enzymol., 160, 259-264.
[Canevascini 1988] Canevascini, G. Cellulase assay based on cellobiose dehydrogenase (1988), Methods Enzymol., 160, 112-116.
[Wood 1988b] Wood, T.M.; Bhat, K.M. Methods for measuring cellulase activities (1988), Methods Enzymol., 160, 87-112.
[Iyo 1996] Iyo, A.H.; Forsberg, C.W. Endoglucanase from Fibrobacter succinogenes S85 belongs to a class of enzymes characterized by a basic C-terminal domain (1996), Can. J. Microbiol., 42, 934-943.
[Okada 1985] Okada, G. Purification and properties of a cellulase from Aspergillus niger (1985), Agric. Biol. Chem., 49, 1257-1265.
[Kanda 1980] Kanda, T.; Wakabayashi, K.; Nisizawa, K. Purification and properties of a lower-molecular-weight endo-cellulase from Irpex lacteus (Polyporus tulipiferae) (1980), J. Biochem., 87, 1625-1634.
[Sugimura 2003] Sugimura, M.; Watanabe, H.; Lo, N.; Saito, H. Purification, characterization, cDNA cloning and nucleotide sequencing of a cellulase from the yellow-spotted longicorn beetle, Psacothea hilaris (2003), Eur. J. Biochem., 270, 3455-3460.
[Liu 2006a] Liu, J.; Xia, W. Purification and characterization of a bifunctional enzyme with chitosanase and cellulase activity from commercial cellulase (2006), Biochem. Eng. J., 30, 82-87.
[Jabbar 2008] Jabbar, A.; Rashid, M.H.; Javed, M.R.; Perveen, R.; Malana, M.A. Kinetics and thermodynamics of a novel endoglucanase (CMCase) from Gymnoascella citrina produced under solid-state condition (2008), J. Ind. Microbiol. Biotechnol., 35, 515-524.
[Lin 2009] Lin, L.; Meng, X.; Liu, P.; Hong, Y.; Wu, G.; Huang, X.; Li, C.; Dong, J.; Xiao, L.; Liu, Z. Improved catalytic efficiency of endo-beta-1,4-glucanase from Bacillus subtilis BME-15 by directed evolution (2009), Appl. Microbiol. Biotechnol., 82, 671-679.
[Rudsander 2008] Rudsander, U.J.; Sandstrom, C.; Piens, K.; Master, E.R.; Wilson, D.B.; Brumer Iii, H.; Kenne, L.; Teeri, T.T. Comparative NMR analysis of cellooligosaccharide hydrolysis by GH9 bacterial and plant endo-1,4-beta-glucanases (2008), Biochemistry, 47, 5235-5241.
[Kim 2008b] Kim, N.; Choo, Y.M.; Lee, K.S.; Hong, S.J.; Seol, K.Y.; Je, Y.H.; Sohn, H.D.; Jin, B.R. Molecular cloning and characterization of a glycosyl hydrolase family 9 cellulase distributed throughout the digestive tract of the cricket Teleogryllus emma (2008), Comp. Biochem. Physiol. B, 150, 368-376.
[Matsui 2008] Matsui, H.; Ban-Tokuda, T. Studies on carboxymethyl cellulase and xylanase activities of anaerobic fungal isolate CR4 from the bovine rumen (2008), Curr. Microbiol., 57, 615-619.
[Allardyce 2008] Allardyce, B.J.; Linton, S.M. Purification and characterisation of endo-beta-1,4-glucanase and laminarinase enzymes from the gecarcinid land crab Gecarcoidea natalis and the aquatic crayfish Cherax destructor (2008), J. Exp. Biol., 211, 2275-2287.
[Robledo 2008] Robledo, M.; Jimenez-Zurdo, J.I.; Velazquez, E.; Trujillo, M.E.; Zurdo-Pineiro, J.L.; Ramirez-Bahena, M.H.; Ramos, B.; Diaz-Minguez, J.M.; Dazzo, F.; Martinez-Molina, E.; Mateos, P.F. Rhizobium cellulase CelC2 is essential for primary symbiotic infection of legume host roots (2008), Proc. Natl. Acad. Sci. USA, 105, 7064-7069.
[Thongekkaew 2008] Thongekkaew, J.; Ikeda, H.; Masaki, K.; Iefuji, H. An acidic and thermostable carboxymethyl cellulase from the yeast Cryptococcus sp. S-2: purification, characterization and improvement of its recombinant enzyme production by high cell-density fermentation of Pichia pastoris (2008), Protein Expr. Purif., 60, 140-146.
[Deng 2010] Deng, Y.; Fong, S.S. Influence of culture aeration on the cellulase activity of Thermobifida fusca (2010), Appl. Microbiol. Biotechnol., 85, 965-974.
[Ni 2010] Ni, J.; Takehara, M.; Watanabe, H. Identification of activity related amino acid mutations of a GH9 termite cellulase (2010), Biores. Technol., 101, 6438-6446.
[Yang 2010] Yang, D.; Weng, H.; Wang, M.; Xu, W.; Li, Y.; Yang, H. Cloning and expression of a novel thermostable cellulase from newly isolated Bacillus subtilis strain I15 (2010), Mol. Biol. Rep., 37, 1923-1929.
[Hideno 2011] Hideno, A.; Inoue, H.; Tsukahara, K.; Yano, S.; Fang, X.; Endo, T.; Sawayama, S. Production and characterization of cellulases and hemicellulases by Acremonium cellulolyticus using rice straw subjected to various pretreatments as the carbon source (2011), Enzyme Microb. Technol., 48, 162-168.
[Yang 2012] Yang, T.C.; Legault, S.; Kayiranga, E.A.; Kumaran, J.; Ishikawa, K.; Sung, W.L. The N-terminal beta-sheet of the hyperthermophilic endoglucanase from Pyrococcus horikoshii is critical for thermostability (2012), Appl. Environ. Microbiol., 78, 3059-3067.
[Bauer 1999] Bauer, M.W.; Driskill, L.E.; Callen, W.; Snead, M.A.; Mathur, E.J.; Kelly, R.M. An endoglucanase, EglA, from the hyperthermophilic archaeon Pyrococcus furiosus hydrolyzes beta-1,4 bonds in mixed-linkage (1-->3),(1-->4)-beta-D-glucans and cellulose (1999), J. Bacteriol., 181, 284-290.
[Girfoglio 2012] Girfoglio, M.; Rossi, M.; Cannio, R. Cellulose degradation by Sulfolobus solfataricus requires a cell-anchored endo-beta-1-4-glucanase (2012), J. Bacteriol., 194, 5091-5100.
[Huang 2005a] Huang, Y.; Krauss, G.; Cottaz, S.; Driguez, H.; Lipps, G. A highly acid-stable and thermostable endo-beta-glucanase from the thermoacidophilic archaeon Sulfolobus solfataricus (2005), Biochem. J., 385, 581-588.
[Kufner 2013] Kufner, K.; Lipps, G. Construction of a chimeric thermoacidophilic beta-endoglucanase (2013), BMC Biochem., 14, 11.
[Cheng 2012] Cheng, Y.; Ko, T.; Huang, J.; Wu, T.; Lin, C.; Luo, W.; Li, Q.; Ma, Y.; Huang, C.; Wang, A.; Liu, J.; Guo, R. Enhanced activity of Thermotoga maritima cellulase 12A by mutating a unique surface loop (2012), Appl. Microbiol. Biotechnol., 95, 661-669.
[Wang 2014] Wang, K.; Luo, H.; Bai, Y.; Shi, P.; Huang, H.; Xue, X.; Yao, B. A thermophilic endo-1,4-beta-glucanase from Talaromyces emersonii CBS394.64 with broad substrate specificity and great application potentials (2014), Appl. Microbiol. Biotechnol., 98, 7051-7060.
[Rawat 2012] Rawat, R.; Tewari, L. Purification and characterization of an acidothermophilic cellulase enzyme produced by Bacillus subtilis strain LFS3 (2012), Extremophiles, 16, 637-644.
[Asha 2012] Asha, B.M.; Revathi, M.; Yadav, A.; Sakthivel, N. Purification and characterization of a thermophilic cellulase from a novel cellulolytic strain, Paenibacillus barcinonensis (2012), J. Microbiol. Biotechnol., 22, 1501-1509.
[Vu 2012] Vu, V.H.; Kim, K. Improvement of cellulase activity using error-prone rolling circle amplification and site-directed mutagenesis (2012), J. Microbiol. Biotechnol., 22, 607-613.
[Dipasquale 2014] Dipasquale, L.; Romano, I.; Picariello, G.; Calandrelli, V.; Lama, L. Characterization of a native cellulase activity from an anaerobic thermophilic hydrogen-producing bacterium Thermosipho sp. strain 3 (2014), Ann. Microbiol., 64, 1493-1503.
[Zhou 2016] Zhou, Y.; Wang, X.; Wei, W.; Xu, J.; Wang, W.; Xie, Z.; Zhang, Z.; Jiang, H.; Wang, Q.; Wei, C. A novel efficient beta-glucanase from a paddy soil microbial metagenome with versatile activities (2016), Biotechnol. Biofuels, 9, 36.
[Gaur 2015] Gaur, R.; Tiwari, S. Isolation, production, purification and characterization of an organic-solvent-thermostable alkalophilic cellulase from Bacillus vallismortis RG-07 (2015), BMC Biotechnol., 15, 19.
[Chong 2014a] Chong, B.F.; Harrison, M.D.; OHara, I.M. Stability of endoglucanases from mesophilic fungus and thermophilic bacterium in acidified polyols (2014), Enzyme Microb. Technol., 61-62, 55-60.
[Leis 2015] Leis, B.; Heinze, S.; Angelov, A.; Pham, V.T.; Thuermer, A.; Jebbar, M.; Golyshin, P.N.; Streit, W.R.; Daniel, R.; Liebl, W. Functional screening of hydrolytic activities reveals an extremely thermostable cellulase from a deep-sea archaeon (2015), Front. Bioeng. Biotechnol., 3, 95.
[Kim 2016b] Kim, S.J.; Joo, J.E.; Jeon, S.D.; Hyeon, J.E.; Kim, S.W.; Um, Y.S.; Han, S.O. Enhanced thermostability of mesophilic endoglucanase Z with a high catalytic activity at active temperatures (2016), Int. J. Biol. Macromol., 86, 269-276.
[Huy 2016a] Huy, N.D.1; Nguyen, C.L.; Park, H.S.; Loc, N.H.; Choi, M.S.; Kim, D.H.; Seo, J.W.; Park, S.M. Characterization of a novel manganese dependent endoglucanase belongs in GH family 5 from Phanerochaete chrysosporium (2016), J. Biosci. Bioeng., 121, 154-159.
[Kadowaki 2015] Kadowaki, M.A.; Camilo, C.M.; Muniz, A.B.; Polikarpov, I. Functional characterization and low-resolution structure of an endoglucanase Cel45A from the filamentous fungus Neurospora crassa OR74A: thermostable enzyme with high activity toward lichenan and beta-glucan (2015), Mol. Biotechnol., 57, 574-588.
[Bayram Akcapinar 2015] Bayram Akcapinar, G.; Venturini, A.; Martelli, P.L.; Casadio, R.; Sezerman, U.O. Modulating the thermostability of endoglucanase I from Trichoderma reesei using computational approaches (2015), Protein Eng. Des. Sel., 28, 127-135.
[van den Brink 2013] van den Brink, J.; van Muiswinkel, G.C.; Theelen, B.; Hinz, S.W.; de Vries, R.P. Efficient plant biomass degradation by thermophilic fungus Myceliophthora heterothallica (2013), Appl. Environ. Microbiol., 79, 1316-1324.
[Shrestha 2015] Shrestha, P.; Ibanez, A.B.; Bauer, S.; Glassman, S.I.; Szaro, T.M.; Bruns, T.D.; Taylor, J,W. Fungi isolated from Miscanthus and sugarcane: biomass conversion, fungal enzymes, and hydrolysis of plant cell wall polymers (2015), Biotechnol. Biofuels, 8, 38.
[Kvesitadze 1986] Kvesitadze, G.; Gogilashvili, L.; Svanidze, R.; Buachidze, T.; Chirgadze, L.; Nizharadze, D. Exogenous cellulases of thermophilic micromycetes. II. Thermostability of enzyme preparations (1986), Acta Biotechnol., 6, 361-367 .
[Hayashida 1980] Hayashida, S.; Yoshioka, H. Production and purification of thermostable cellulases from Humicola insolens YH-8 (1980), Agric. Biol. Chem., 44, 1721-1728 .
[Meleiro 2017] Meleiro, L.; Carli, S.; Fonseca-Maldonado, R.; da Silva Torricillas, M.; Zimbardi, A.; Ward, R.; Jorge, J.; Furriel, R. Overexpression of a cellobiose-glucose-halotolerant endoglucanase from Scytalidium thermophilum (2017), Appl. Biochem. Biotechnol., 185, 316-333.
[Huang 2005b] Huang, Y.; Krauss, G.; Cottaz, S.; Driguez, H.; Lipps, G. A highly acid-stable and thermostable endo-beta-glucanase from the thermoacidophilic archaeon Sulfolobus solfataricus (2005), Biochem. J., 15, 581-588 .
[Merzlov 2015] Merzlov, D.A.; Zorov, I.N.; Dotsenko, G.S.; Denisenko, Y.A.; Rozhkova, A.M.; Satrutdinov, A.D.; Rubtsova, E.A.; Kondratieva, E.G.; Sinitsyn, A.P. Properties of enzyme preparations and homogeneous enzymes - endoglucanases EG2 Penicillium verruculosum and LAM Myceliophthora thermophila (2015), Biochemistry (Moscow), 80, 473-482 .
[Huy 2016b] Huy, N.D.; Nguyen, C.L.; Park, H.S.; Loc, N.H.; Choi, M.S.; Kim, D.H.; Seo, J.W.; Park, S.M. Characterization of a novel manganese dependent endoglucanase belongs in GH family 5 from Phanerochaete chrysosporium (2016), J. Biosci. Bioeng., 121, 154-159 .
[Voutilainen 2010] Voutilainen, S.; Murray, P.; Tuohy, M.; Koivula, A. Expression of Talaromyces emersonii cellobiohydrolase Cel7A in Saccharomyces cerevisiae and rational mutagenesis to improve its thermostability and activity (2010), Protein Eng. Des. Sel., 23, 69-79 .
[Huang 2017] Huang, X.M.; Li, Q.Q.; Chen, X.L.; Fan, J.X.; Xu, X.H.; Sun, X.D.; Li, D.Y.; Zhao, H.X. Expression and characteristics of an endoglucanase from Trichoderma atroviride (TaEGII) in Saccharomyces cerevisiae (2017), Appl. Biochem. Biotechnol., 182, 1158-1170 .
[Segato 2017] Segato, F.; Dias, B.; Berto, G.L.; de Oliveira, D.M.; De Souza, F.H.M.; Citadini, A.P.; Murakami, M.T.; Damasio, A.R.L.; Squina, F.M.; Polikarpov, I. Cloning, heterologous expression and biochemical characterization of a non-specific endoglucanase family 12 from Aspergillus terreus NIH2624 (2017), Biochim. Biophys. Acta, 1865, 395-403 .
[Rosseto 2016] Rosseto, F.R.; Manzine, L.R.; de Oliveira Neto, M.; Polikarpov, I. Biophysical and biochemical studies of a major endoglucanase secreted by Xanthomonas campestris pv. campestris (2016), Enzyme Microb. Technol., 91, 1-7 .
[Phadtare 2017] Phadtare, P.; Joshi, S.; Satyanarayana, T. Recombinant thermo-alkali-stable endoglucanase of Myceliopthora thermophila BJA (rMt-egl) Biochemical characteristics and applicability in enzymatic saccharification of agro-residues (2017), Int. J. Biol. Macromol., 104, 107-116 .
[Song 2017] Song, J.M.; Hong, S.K.; An, Y.J.; Kang, M.H.; Hong, K.H.; Lee, Y.H.; Cha, S.S. Genetic and structural characterization of a thermo-tolerant, cold-active, and acidic endo-beta-1,4-glucanase from Antarctic springtail, Cryptopygus antarcticus (2017), J. Agric. Food Chem., 65, 1630-1640 .
[Kanchanadumkerng 2017] Kanchanadumkerng, P.; Sakka, M.; Sakka, K.; Wiwat, C. Characterization of endoglucanase from Paenibacillus sp. M33, a novel isolate from a freshwater swamp forest (2017), J. Basic Microbiol., 57, 121-131 .
[Zhou 2017] Zhou, Q.; Ji, P.; Zhang, J.; Li, X.; Han, C. Characterization of a novel thermostable GH45 endoglucanase from Chaetomium thermophilum and its biodegradation of pectin (2017), J. Biosci. Bioeng., 124, 271-276 .
[Chen 2018a] Chen, X.; Li, W.; Ji, P.; Zhao, Y.; Hua, C.; Han, C. Engineering the conserved and noncatalytic residues of a thermostable beta-1,4-endoglucanase to improve specific activity and thermostability (2018), Sci. Rep., 8, 2954 .
[Cecchini 2018] Cecchini, D.A.; Pepe, O.; Pennacchio, A.; Fagnano, M.; Faraco, V. Directed evolution of the bacterial endo-beta-1,4-glucanase from Streptomyces sp. G12 towards improved catalysts for lignocellulose conversion (2018), AMB Express, 8, 74 .
[Silva 2018] Silva, T.P.; de Albuquerque, F.S.; Dos Santos, C.W.V.; Franco, M.; Caetano, L.C.; Pereira, H.J.V. Production, purification, characterization and application of a new halotolerant and thermostable endoglucanase of Botrytis ricini URM 5627 (2018), Biores. Technol., 270, 263-269 .
[Berto 2019] Berto, G.L.; Velasco, J.; Tasso Cabos Ribeiro, C.; Zanphorlin, L.M.; Noronha Domingues, M.; Tyago Murakami, M.; Polikarpov, I.; de Oliveira, L.C.; Ferraz, A.; Segato, F. Functional characterization and comparative analysis of two heterologous endoglucanases from diverging subfamilies of glycosyl hydrolase family 45 (2019), Enzyme Microb. Technol., 120, 23-35 .
[Zhao 2018] Zhao, J.; Guo, C.; Zhang, L.; Tian, C. Biochemical and functional characterization of a novel thermoacidophilic, heat and halo-ionic liquids tolerant endo-beta-1,4-glucanase from saline-alkaline lake soil microbial metagenomic DNA (2018), Int. J. Biol. Macromol., 118, 1035-1044 .
[Mohammad 2019] Mohammad, S.F.; Feng, Y.; Yang, G. Optimization of cell culture and cell disruption processes to enhance the production of thermophilic cellulase FnCel5A in E.coli using response surface methodology (2019), PLoS ONE, 14, e0210595 .
[Li 2018c] Li, L.; Huang, C.; Zhao, F.; Deng, T.; Lin, Y.; Zheng, S.; Liang, S.; Han, S. Improved production and characterization of Volvariella volvacea endoglucanase 1 expressed in Pichia pastoris (2018), Protein Expr. Purif., 152, 107-113 .